Ingenuity pathway analysis (IPA) of actin cytoskeleton signaling in the Xenopus laevis whole brain after exposure to the predatory salamander larva, Hynobius lichenatus
Predation threats for a 24-h period activated the extension of axons in the brains of Xenopus tadpoles. Tsukasa Mori, et al. Sci Rep. 2020;10:11737. PMC7367293, Figure 4

Ingenuity pathway analysis (IPA) of actin cytoskeleton signaling in the Xenopus laevis whole brain after exposure to the predatory salamander larva, Hynobius lichenatus. Actin cytoskeleton signaling after 24 h of predation (24 h group). The microtubule dynamics shown in the boxes labeled Ex6hr (after 6 h of predation), Ex10days (after 10 h of predation), and Ex5days-Out (after 5 days of predation, followed by 5 days with no predation) in the top right corner, were predicted from the actin cytoskeleton signaling. The microtubule dynamics in Ex24hr were predicted to be up regulated in the signal transduction map. Blue indicates downregulation and orange indicates upregulation of the microtubule dynamics, compared with the control. The predictions were performed using two statistical measures, an overlapping p‐value, and an activation z-score, that were computed for each potential transcriptional regulator. This figure was created using Ingenuity pathway analysis (IPA) version 2.1, QIAGEN; (https://www.qiagenbioinformatics.com/products/ingenuitypathway-analysis).

Candidate Homo sapiens genes, from OCR of the figure and alias matching: EGF, FN1, SRC, GNG12, GIT1, FLNA, CRK, TRIO, PXN, APP, APC, BAIAP2, ABI2, VCL, GSN
